Organism: Homo sapiens
Source: Lambert2018, flag

Members (1647):
- ACTR3C, ADNP, ADNP2, AEBP2, AHR, AHRR, AIRE, ALX1, ALX3, ALX4, ANHX, APC2, APOA4, AR, ARGFX, ARID1B, ARID2, ARID3A, ARID3B, ARID3C, ARID4A, ARID4B, ARID5A, ARID5B, ARNT, ARNT2, ARX, ASCL1, ASCL2, ASCL3, ASCL4, ASCL5, ATF1, ATF2, ATF3, ATF4, ATF5, ATF6, ATF6B, ATF7, ATMIN, ATOH1, ATOH7, ATOH8, BACC1, BACH1, BACH2, BANP, BARHL1, BARHL2
- BARX1, BARX2, BATF, BATF2, BATF3, BAZ2A, BAZ2B, BBX, BCL11A, BCL11B, BCL3, BCL6, BCL6B, BCLAF1, BEND4, BHLHA15, BHLHA9, BHLHE22, BHLHE23, BHLHE40, BHLHE41, BMAL1, BMAL2, BNC1, BNC2, BPTF, BRCA1, BRF1, BSX, CAMTA1, CAMTA2, CARF, CARHSP1, CASP8AP2, CBFB, CCDC124, CCDC17, CCDC3, CCDC83, CCNT2, CDC5L, CDX1, CDX2, CDX4, CEBPA, CEBPB, CEBPD, CEBPE, CEBPG, CEBPZ
- CENPB, CENPBD1P, CERS2, CERS3, CERS4, CERS5, CERS6, CHD2, CHD3, CHD4, CHURC1, CIC, CLOCK, CPEB1, CREB1, CREB3, CREB3L1, CREB3L2, CREB3L3, CREB3L4, CREB5, CREBL2, CREBRF, CREBZF, CREM, CRTC2, CRX, CSDC2, CSDE1, CTBP1, CTCF, CTCFL, CTNNB1, CUX1, CUX2, CXXC1, CXXC4, CXXC5, DBP, DBX1, DBX2, DDIT3, DEAF1, DLX1, DLX2, DLX3, DLX4, DLX5, DLX6, DMBX1
- DMRT1, DMRT2, DMRT3, DMRTA1, DMRTA2, DMRTB1, DMRTC2, DMTF1, DNAJC1, DNAJC2, DNMT1, DPF1, DPF3, DPRX, DRGX, DUX4, DUXA, DZIP1, E2F1, E2F2, E2F3, E2F4, E2F5, E2F6, E2F7, E2F8, E4F1, EBF1, EBF2, EBF3, EBF4, EGR1, EGR2, EGR3, EGR4, EHF, ELF1, ELF2, ELF3, ELF4, ELF5, ELK1, ELK3, ELK4, EMX1, EMX2, EN1, EN2, ENO1, EOMES
- EP300, EP400, EPAS1, ERF, ERG, ESR1, ESR2, ESRRA, ESRRB, ESRRG, ESX1, ETS1, ETS2, ETV1, ETV2, ETV3, ETV3L, ETV4, ETV5, ETV6, ETV7, EVX1, EVX2, FAM200B, FBXL19, FERD3L, FEV, FEZF1, FEZF2, FIGLA, FIZ1, FLI1, FLYWCH1, FOS, FOSB, FOSL1, FOSL2, FOXA1, FOXA2, FOXA3, FOXB1, FOXB2, FOXC1, FOXC2, FOXD1, FOXD2, FOXD3, FOXD4, FOXD4L1, FOXD4L3
- FOXD4L4, FOXD4L5, FOXD4L6, FOXE1, FOXE3, FOXF1, FOXF2, FOXG1, FOXH1, FOXI1, FOXI2, FOXI3, FOXJ1, FOXJ2, FOXJ3, FOXK1, FOXK2, FOXL1, FOXL2, FOXM1, FOXN1, FOXN2, FOXN3, FOXN4, FOXO1, FOXO3, FOXO4, FOXO6, FOXP1, FOXP2, FOXP3, FOXP4, FOXQ1, FOXR1, FOXR2, FOXS1, FUBP1, GABPA, GABPB1, GATA1, GATA2, GATA3, GATA4, GATA5, GATA6, GATAD1, GATAD2A, GATAD2B, GBX1, GBX2
- GCM1, GCM2, GFI1, GFI1B, GLA, GLI1, GLI2, GLI3, GLI4, GLIS1, GLIS2, GLIS3, GMEB1, GMEB2, GRHL1, GRHL2, GRHL3, GSC, GSC2, GSX1, GSX2, GTF2B, GTF2I, GTF2IRD1, GTF2IRD2, GTF2IRD2B, GTF3A, GTF3C2, GULP1, GZF1, H1-0, HAND1, HAND2, HBP1, HDAC1, HDAC2, HDX, HELT, HES1, HES2, HES3, HES4, HES5, HES6, HES7, HESX1, HEY1, HEY2, HEYL, HHEX
- HIC1, HIC2, HIF1A, HIF3A, HINFP, HIVEP1, HIVEP2, HIVEP3, HLF, HLTF, HLX, HMBOX1, HMG20A, HMG20B, HMGA1, HMGA2, HMGB1, HMGB2, HMGB3, HMGB4, HMGXB3, HMGXB4, HMX1, HMX2, HMX3, HNF1A, HNF1B, HNF4A, HNF4G, HOMEZ, HOOK2, HOPX, HOXA1, HOXA10, HOXA11, HOXA13, HOXA2, HOXA3, HOXA4, HOXA5, HOXA6, HOXA7, HOXA9, HOXB1, HOXB13, HOXB2, HOXB3, HOXB4, HOXB5, HOXB6
- HOXB7, HOXB8, HOXB9, HOXC10, HOXC11, HOXC12, HOXC13, HOXC4, HOXC5, HOXC6, HOXC8, HOXC9, HOXD1, HOXD10, HOXD11, HOXD12, HOXD13, HOXD3, HOXD4, HOXD8, HOXD9, HSF1, HSF2, HSF4, HSF5, HSFX2, HSFY2, ID1, ID2, ID3, ID4, IFNB1, IKZF1, IKZF2, IKZF3, IKZF4, IKZF5, ING4, INSM1, INSM2, IQGAP1, IRF1, IRF2, IRF3, IRF4, IRF5, IRF6, IRF7, IRF8, IRF9
- IRX1, IRX2, IRX3, IRX4, IRX5, IRX6, ISL1, ISL2, ISX, JARID2, JAZF1, JDP2, JRK, JRKL, JUN, JUNB, JUND, KANSL2, KAT7, KCMF1, KDM2A, KDM2B, KDM5A, KDM5B, KDM5C, KDM5D, KIF15, KLF1, KLF10, KLF11, KLF12, KLF13, KLF14, KLF15, KLF16, KLF17, KLF2, KLF3, KLF4, KLF5, KLF6, KLF7, KLF8, KLF9, KMT2A, KMT2B, KMT2C, KMT2D, KRT13, L3MBTL1
- L3MBTL3, L3MBTL4, LBX1, LBX2, LCOR, LCORL, LEF1, LEUTX, LHX1, LHX2, LHX3, LHX4, LHX5, LHX6, LHX8, LHX9, LIN28A, LIN28B, LIN54, LMO2, LMX1A, LMX1B, LTF, LYL1, MAEL, MAF, MAFA, MAFB, MAFF, MAFG, MAFK, MAX, MAZ, MBD1, MBD2, MBD3, MBD4, MBD6, MECOM, MECP2, MEF2A, MEF2B, MEF2C, MEF2D, MEIS1, MEIS2, MEIS3, MEOX1, MEOX2, MESP1
- MESP2, MGA, MIDEAS, MIER1, MIER2, MIER3, MIS18BP1, MITF, MIXL1, MKX, MLX, MLXIP, MLXIPL, MNT, MNX1, MORC3, MSANTD1, MSANTD3, MSANTD4, MSC, MSGN1, MSX1, MSX2, MTA1, MTA2, MTA3, MTCL3, MTERF1, MTERF2, MTERF3, MTERF4, MTF1, MXD1, MXD3, MXD4, MXI1, MYB, MYBL1, MYBL2, MYC, MYCL, MYCN, MYF5, MYF6, MYNN, MYOD1, MYOG, MYRF, MYRFL, MYSM1
- MYT1, MYT1L, MZF1, NAIF1, NANOG, NANOGNB, NANOGP8, NCOA1, NCOA3, NCOR1, NCOR2, NDC80, NEB, NEUROD1, NEUROD2, NEUROD4, NEUROD6, NEUROG1, NEUROG2, NEUROG3, NFAT5, NFATC1, NFATC2, NFATC3, NFATC4, NFE2, NFE2L1, NFE2L2, NFE2L3, NFIA, NFIB, NFIC, NFIL3, NFIX, NFKB1, NFKB2, NFX1, NFXL1, NFYA, NFYB, NFYC, NHLH1, NHLH2, NKX1-1, NKX1-2, NKX2-1, NKX2-2, NKX2-3, NKX2-4, NKX2-5
- NKX2-6, NKX2-8, NKX3-1, NKX3-2, NKX6-1, NKX6-2, NKX6-3, NOBOX, NOTO, NPAS1, NPAS2, NPAS3, NPAS4, NR0B1, NR1D1, NR1D2, NR1H2, NR1H3, NR1H4, NR1I2, NR1I3, NR2C1, NR2C2, NR2E1, NR2E3, NR2F1, NR2F2, NR2F6, NR3C1, NR3C2, NR4A1, NR4A2, NR4A3, NR5A1, NR5A2, NR6A1, NRBF2, NRF1, NRL, NSD2, NUFIP1, OBI1, OLIG1, OLIG2, OLIG3, ONECUT1, ONECUT2, ONECUT3, OSR1, OSR2
- OTP, OTX1, OTX2, OVOL1, OVOL2, OVOL3, PARP1, PATZ1, PAX1, PAX2, PAX3, PAX4, PAX5, PAX6, PAX7, PAX8, PAX9, PBRM1, PBX1, PBX2, PBX3, PBX4, PDX1, PEG3, PGR, PHOX2A, PHOX2B, PIN1, PITX1, PITX2, PITX3, PKNOX1, PKNOX2, PLAG1, PLAGL1, PLAGL2, PMS1, POGK, POLR3A, POU1F1, POU2AF1, POU2F1, POU2F2, POU2F3, POU3F1, POU3F2, POU3F3, POU3F4, POU4F1, POU4F2
- POU4F3, POU5F1, POU5F1B, POU5F2, POU6F1, POU6F2, PPARA, PPARD, PPARG, PPP1R21, PRAP1, PRDM1, PRDM10, PRDM12, PRDM13, PRDM14, PRDM15, PRDM16, PRDM2, PRDM4, PRDM5, PRDM6, PRDM8, PRDM9, PROP1, PROX1, PROX2, PRRX1, PRRX2, PTF1A, PURA, RAB11FIP4, RAD21, RARA, RARB, RARG, RAX, RAX2, RBAK, RBPJ, RBPJL, RCOR1, RCOR2, RCOR3, REL, RELA, RELB, REPIN1, RERE, REST
- RFX1, RFX2, RFX3, RFX4, RFX5, RFX6, RFX7, RFX8, RHOXF1, RHOXF2, RHOXF2B, RLF, RORA, RORB, RORC, RPL36A, RREB1, RUNX1, RUNX2, RUNX3, RXRA, RXRB, RXRG, SALL1, SALL2, SALL3, SALL4, SANBR, SART1, SATB1, SATB2, SCOC, SCRT1, SCRT2, SCX, SEBOX, SETDB1, SETDB2, SGSM2, SHOX, SHOX2, SIM1, SIM2, SIN3A, SIRT6, SIX1, SIX2, SIX3, SIX4, SIX5
- SIX6, SLC2A4RG, SMAD1, SMAD2, SMAD3, SMAD4, SMAD5, SMAD6, SMAD7, SMAD9, SMARCA1, SMARCA5, SMARCC1, SMARCC2, SMARCE1, SMC3, SNAI1, SNAI2, SNAI3, SNAPC4, SOHLH1, SOHLH2, SOX1, SOX10, SOX11, SOX12, SOX13, SOX14, SOX15, SOX17, SOX18, SOX2, SOX21, SOX3, SOX30, SOX4, SOX5, SOX6, SOX7, SOX8, SOX9, SP1, SP100, SP110, SP140, SP140L, SP2, SP3, SP4, SP5
- SP6, SP7, SP8, SP9, SPDEF, SPI1, SPIB, SPIC, SPZ1, SREBF1, SREBF2, SRF, SRY, SSRP1, ST18, STAT1, STAT2, STAT3, STAT4, STAT5A, STAT5B, STAT6, TADA2A, TADA2B, TAF1, TAL1, TAL2, TBP, TBPL1, TBPL2, TBR1, TBX1, TBX10, TBX15, TBX18, TBX19, TBX2, TBX20, TBX21, TBX22, TBX3, TBX4, TBX5, TBX6, TBXT, TCF12, TCF15, TCF21, TCF23, TCF24
- TCF3, TCF4, TCF7, TCF7L1, TCF7L2, TCFL5, TEAD1, TEAD2, TEAD3, TEAD4, TEF, TERB1, TERF1, TERF2, TESMIN, TET1, TET3, TFAM, TFAP2A, TFAP2B, TFAP2C, TFAP2D, TFAP2E, TFAP4, TFCP2, TFCP2L1, TFDP1, TFDP2, TFDP3, TFE3, TFEB, TFEC, TGIF1, TGIF2, TGIF2LX, TGIF2LY, THAP1, THAP10, THAP11, THAP12, THAP2, THAP3, THAP4, THAP5, THAP6, THAP7, THAP8, THAP9, THRA, THRB
- TIGD1, TIGD2, TIGD3, TIGD4, TIGD5, TIGD6, TIGD7, TLX1, TLX2, TLX3, TOPORS, TOX, TOX2, TOX3, TOX4, TP53, TP63, TP73, TPRX1, TRAK2, TRERF1, TRIM28, TRPS1, TSHZ1, TSHZ2, TSHZ3, TTF1, TWIST1, TWIST2, UBP1, UBTF, UBTFL1, UNCX, USF1, USF2, USF3, VAX1, VAX2, VDR, VENTX, VEZF1, VSX1, VSX2, WDHD1, WT1, XBP1, YBX1, YBX2, YBX3, YY1
- YY2, ZBED1, ZBED2, ZBED3, ZBED4, ZBED5, ZBED6, ZBTB1, ZBTB10, ZBTB11, ZBTB12, ZBTB14, ZBTB16, ZBTB17, ZBTB18, ZBTB2, ZBTB20, ZBTB21, ZBTB22, ZBTB24, ZBTB25, ZBTB26, ZBTB3, ZBTB32, ZBTB33, ZBTB34, ZBTB37, ZBTB38, ZBTB39, ZBTB4, ZBTB40, ZBTB41, ZBTB42, ZBTB43, ZBTB44, ZBTB45, ZBTB46, ZBTB47, ZBTB48, ZBTB49, ZBTB5, ZBTB6, ZBTB7A, ZBTB7B, ZBTB7C, ZBTB8A, ZBTB8B, ZBTB9, ZC3H10, ZEB1
- ZEB2, ZFAT, ZFHX2, ZFHX3, ZFHX4, ZFP1, ZFP14, ZFP2, ZFP28, ZFP3, ZFP30, ZFP37, ZFP41, ZFP42, ZFP57, ZFP62, ZFP64, ZFP69, ZFP69B, ZFP82, ZFP90, ZFP91, ZFP92, ZFPM1, ZFPM2, ZFTA, ZFX, ZFY, ZGLP1, ZHX1, ZHX2, ZHX3, ZIC1, ZIC2, ZIC3, ZIC4, ZIC5, ZIK1, ZIM2, ZIM3, ZKSCAN1, ZKSCAN2, ZKSCAN3, ZKSCAN4, ZKSCAN5, ZKSCAN7, ZKSCAN8, ZMAT1, ZMYM6, ZNF10
- ZNF100, ZNF101, ZNF107, ZNF112, ZNF114, ZNF117, ZNF12, ZNF121, ZNF124, ZNF131, ZNF132, ZNF133, ZNF134, ZNF135, ZNF136, ZNF138, ZNF14, ZNF140, ZNF141, ZNF142, ZNF143, ZNF146, ZNF148, ZNF154, ZNF155, ZNF157, ZNF16, ZNF160, ZNF165, ZNF169, ZNF17, ZNF174, ZNF175, ZNF177, ZNF18, ZNF180, ZNF181, ZNF182, ZNF184, ZNF189, ZNF19, ZNF195, ZNF197, ZNF2, ZNF20, ZNF200, ZNF202, ZNF205, ZNF208, ZNF211
- ZNF212, ZNF213, ZNF214, ZNF215, ZNF217, ZNF219, ZNF22, ZNF221, ZNF222, ZNF223, ZNF224, ZNF225, ZNF226, ZNF227, ZNF229, ZNF23, ZNF230, ZNF232, ZNF233, ZNF234, ZNF235, ZNF236, ZNF239, ZNF24, ZNF248, ZNF25, ZNF250, ZNF251, ZNF253, ZNF254, ZNF256, ZNF257, ZNF26, ZNF260, ZNF263, ZNF264, ZNF266, ZNF267, ZNF273, ZNF274, ZNF275, ZNF276, ZNF277, ZNF28, ZNF281, ZNF282, ZNF284, ZNF285, ZNF286A, ZNF286B
- ZNF287, ZNF292, ZNF296, ZNF3, ZNF30, ZNF300, ZNF302, ZNF304, ZNF311, ZNF316, ZNF317, ZNF319, ZNF32, ZNF320, ZNF322, ZNF324, ZNF324B, ZNF329, ZNF331, ZNF333, ZNF334, ZNF335, ZNF337, ZNF33A, ZNF33B, ZNF34, ZNF341, ZNF343, ZNF345, ZNF347, ZNF35, ZNF350, ZNF354A, ZNF354B, ZNF354C, ZNF358, ZNF362, ZNF365, ZNF366, ZNF367, ZNF37A, ZNF382, ZNF383, ZNF384, ZNF385A, ZNF385B, ZNF385D, ZNF391, ZNF394, ZNF396
- ZNF397, ZNF398, ZNF404, ZNF407, ZNF408, ZNF41, ZNF410, ZNF414, ZNF415, ZNF416, ZNF417, ZNF418, ZNF419, ZNF420, ZNF423, ZNF425, ZNF426, ZNF429, ZNF43, ZNF430, ZNF431, ZNF432, ZNF433, ZNF436, ZNF438, ZNF439, ZNF44, ZNF440, ZNF441, ZNF442, ZNF443, ZNF444, ZNF445, ZNF446, ZNF449, ZNF45, ZNF451, ZNF454, ZNF460, ZNF461, ZNF467, ZNF468, ZNF469, ZNF470, ZNF471, ZNF473, ZNF479, ZNF48, ZNF480, ZNF483
- ZNF484, ZNF485, ZNF486, ZNF488, ZNF490, ZNF491, ZNF492, ZNF493, ZNF496, ZNF497, ZNF500, ZNF501, ZNF502, ZNF503, ZNF506, ZNF507, ZNF510, ZNF511, ZNF512, ZNF512B, ZNF513, ZNF514, ZNF516, ZNF517, ZNF518A, ZNF518B, ZNF519, ZNF521, ZNF524, ZNF525, ZNF526, ZNF527, ZNF528, ZNF529, ZNF530, ZNF532, ZNF534, ZNF536, ZNF540, ZNF541, ZNF543, ZNF544, ZNF546, ZNF547, ZNF548, ZNF549, ZNF550, ZNF551, ZNF552, ZNF554
- ZNF555, ZNF556, ZNF557, ZNF558, ZNF559, ZNF560, ZNF561, ZNF562, ZNF563, ZNF564, ZNF565, ZNF566, ZNF567, ZNF568, ZNF569, ZNF57, ZNF570, ZNF571, ZNF572, ZNF573, ZNF574, ZNF575, ZNF576, ZNF577, ZNF578, ZNF579, ZNF580, ZNF581, ZNF582, ZNF583, ZNF584, ZNF585A, ZNF585B, ZNF586, ZNF587, ZNF587B, ZNF589, ZNF592, ZNF594, ZNF595, ZNF596, ZNF597, ZNF599, ZNF600, ZNF605, ZNF606, ZNF607, ZNF610, ZNF611, ZNF613
- ZNF614, ZNF615, ZNF616, ZNF618, ZNF619, ZNF620, ZNF621, ZNF623, ZNF624, ZNF625, ZNF626, ZNF627, ZNF628, ZNF629, ZNF630, ZNF639, ZNF641, ZNF644, ZNF646, ZNF648, ZNF649, ZNF652, ZNF653, ZNF654, ZNF655, ZNF658, ZNF660, ZNF662, ZNF664, ZNF665, ZNF667, ZNF668, ZNF669, ZNF671, ZNF672, ZNF674, ZNF675, ZNF676, ZNF677, ZNF678, ZNF679, ZNF680, ZNF681, ZNF682, ZNF683, ZNF684, ZNF687, ZNF688, ZNF689, ZNF69
- ZNF691, ZNF692, ZNF695, ZNF696, ZNF697, ZNF699, ZNF7, ZNF70, ZNF700, ZNF701, ZNF703, ZNF704, ZNF705A, ZNF705B, ZNF705D, ZNF705G, ZNF707, ZNF708, ZNF709, ZNF71, ZNF710, ZNF711, ZNF713, ZNF714, ZNF716, ZNF717, ZNF718, ZNF721, ZNF724, ZNF726, ZNF727, ZNF728, ZNF729, ZNF730, ZNF732, ZNF735, ZNF736, ZNF737, ZNF74, ZNF740, ZNF746, ZNF747, ZNF749, ZNF75A, ZNF75D, ZNF76, ZNF761, ZNF763, ZNF764, ZNF765
- ZNF766, ZNF768, ZNF77, ZNF770, ZNF771, ZNF772, ZNF773, ZNF774, ZNF775, ZNF776, ZNF777, ZNF778, ZNF780A, ZNF780B, ZNF781, ZNF782, ZNF783, ZNF784, ZNF785, ZNF786, ZNF787, ZNF788P, ZNF789, ZNF79, ZNF790, ZNF791, ZNF792, ZNF793, ZNF799, ZNF8, ZNF80, ZNF800, ZNF805, ZNF808, ZNF81, ZNF813, ZNF814, ZNF816, ZNF821, ZNF823, ZNF827, ZNF829, ZNF83, ZNF831, ZNF835, ZNF836, ZNF837, ZNF84, ZNF841, ZNF843
- ZNF844, ZNF845, ZNF846, ZNF85, ZNF850, ZNF852, ZNF853, ZNF860, ZNF865, ZNF875, ZNF878, ZNF879, ZNF880, ZNF883, ZNF891, ZNF90, ZNF91, ZNF92, ZNF93, ZNF98, ZNF99, ZSCAN1, ZSCAN10, ZSCAN12, ZSCAN16, ZSCAN18, ZSCAN2, ZSCAN20, ZSCAN21, ZSCAN22, ZSCAN23, ZSCAN25, ZSCAN26, ZSCAN29, ZSCAN30, ZSCAN31, ZSCAN32, ZSCAN4, ZSCAN5A, ZSCAN5B, ZSCAN5C, ZSCAN9, ZUP1, ZXDA, ZXDB, ZXDC, ZZZ3

Category: cisbp